Protein: Was (Wiskott-Aldrich syndrome)
Species: Mus musculus
Database: PhosphoSitePlus regulatory sites
Protein type: Adaptor/scaffold; Motility/polarity/chemotaxis
UniProt: P70315

Modified sites with a known effect (3):
- Y293 phosphorylation: AETSKLIyDFIEDQG | domain PBD | function: activity, induced; protein stabilization | process: cell motility, altered; cytoskeletal reorganization; cell growth, altered | PMID 14707117; 19805221; 24223520
- S501 phosphorylation: KRSRVIHsSDEGEDQ | function: activity, induced | process: cytoskeletal reorganization | PMID 24223520
- S502 phosphorylation: RSRVIHSsDEGEDQT | function: activity, induced | process: cytoskeletal reorganization | PMID 24223520
